MIP6 (SGD:S000001057)
Organism: Saccharomyces cerevisiae S288C
Type: Gene Ontology causal activity model

Annotated activities:
- MIP6 has RNA binding [PMID 9214641]
- MIP6 acts in regulation of translation (part of sporulation; input SSP2) [PMID 28193845]
- MIP6 acts in mRNA localization resulting in post-transcriptional regulation of gene expression (part of sporulation; input SSP2) [PMID 28193845]
- MIP6 acts in regulation of translation (part of sporulation; input SPS4) [PMID 28193845]
- MIP6 acts in mRNA metabolic process (part of sporulation) [PMID 28193845]
- MIP6 acts in mRNA localization resulting in post-transcriptional regulation of gene expression (part of sporulation; input SPS4) [PMID 28193845]
Other statements:
- MIP6 (located in prospore membrane) [PMID 28193845]